Pathway: NAD(+) biosynthesis
Organism: Nostoc punctiforme (strain ATCC 29133 / PCC 73102)

Class: Cofactor biosynthesis

Sub-pathway: quinolinate from iminoaspartate
Step 1 of 1: Quinolinate synthase, gene nadA (Npun_R6452), UniProt B2IYC1, EC 2.5.1.72
  iminosuccinate + dihydroxyacetone phosphate => quinolinate + phosphate + 2 H2O + H(+) [RHEA:25888]
  Cofactors: [4Fe-4S] cluster
  Location: Cytoplasm
  Function: Catalyzes the condensation of iminoaspartate with dihydroxyacetone phosphate to form quinolinate.
  Evidence for the pathway: by sequence model
